A compound

[Properties]
  Formula: C51H80O18
  Exact mass: 980.5345
  Mol weight: 981.17

[Classification]
  Phytochemical compounds > Terpenoids > Triterpenoids (C30) > Others

The compound described above: Ziziphin
KEGG compound C08991

[Cross-references]
  CAS: 73667-51-3
  PubChem: 11183
  KNApSAcK: C00003561
  NIKKAJI: J261.861C
